Candidate Drosophila melanogaster genes, from OCR of the figure and alias matching: tor, mTor, hop, mri, tll, Is, On

Caption: Differential requirement of STAT for RTK signaling. The RTK Tor induces the expression of its target gene tll by derepression via activating the Ras-MAPK signaling pathway. Additional yet unidentified activators (A) and repressors (R2), which may or may not be controlled by Tor, determine the transcription levels of tll in a combinatorial manner. The activators (A) and repressors (R2) are unevenly distributed in cells along the anteroposterior axis of the embryo. In the central region of the embryo, there are higher levels of the repressors or lower levels of activators than the posterior region (only one possibility is shown). Mrl (STAT) is not essential for tll expression under wild-type conditions. However, TorGOF activates Mrl. Activated Mrl is required to overcome the higher levels of repressors (R2) in tissues where tll is not normally expressed, resulting in developmental abnormalities. Arrow and bar indicate activation and repression, respectively. Dotted lines represent undermined events.
Paper: Differential requirement for STAT by gain-of-function and wild-type receptor tyrosine kinase Torso in Drosophila. Willis X. Li, et al. Development. ;129(18):4241-4248. PMC3090254, F5
Pathway figure: Differential requirement of STAT for RTK signaling
